One subsystem of Ecoli-GEM, a genome-scale metabolic model of Escherichia coli str. K-12 substr. MG1655: 14 reactions and 22 genes.

reaction | equation | compartment | EC | gene rule | PMID
Fumarate reductase | 2-Demethylmenaquinol 8 + Fumarate → 2-Demethylmenaquinone 8 + Succinate | cytosol | 1.3.99.1 | frdC and frdD and frdB and frdA | -
Succinyl-CoA synthetase (ADP-forming) | ATP + CoA + Succinate ⇌ ADP + Phosphate + Succinyl-CoA | cytosol | 6.2.1.5 | sucD and sucC | -
Fumarase | Fumarate + H2O ⇌ L-Malate | cytosol | 4.2.1.2 | fumA or fumB or fumC | -
Malate dehydrogenase | L-Malate + NAD+ ⇌ H+ + NADH + Oxaloacetate | cytosol | 1.1.1.37, 1.1.1.299 | mdh | -
Citrate synthase | Acetyl-CoA + H2O + Oxaloacetate → Citrate + CoA + H+ | cytosol | 2.3.3.16, 2.3.3.1, 2.3.3.3 | gltA | -
Aconitase (half-reaction A, Citrate hydro-lyase) | Citrate ⇌ Cis-Aconitate + H2O | cytosol | 4.2.1.3 | acnB or acnA | -
Aconitase (half-reaction B, Isocitrate hydro-lyase) | Cis-Aconitate + H2O ⇌ Isocitrate | cytosol | 4.2.1.3 | acnB or acnA | -
Isocitrate dehydrogenase (NADP) | Isocitrate + NADP+ ⇌ 2-Oxoglutarate + CO2 + NADPH | cytosol | 1.1.1.42 | icd | -
2-Oxogluterate dehydrogenase | 2-Oxoglutarate + CoA + NAD+ → CO2 + NADH + Succinyl-CoA | cytosol | 1.2.1.52, 2.3.1.61, 1.8.1.4, 1.2.4.2 | sucB and lpd and sucA | -
Citrate lyase | Citrate → Acetate + Oxaloacetate | cytosol | 4.1.3.6 | citX and citD and citE and citF | -
Malate dehydrogenase (ubiquinone 8 as acceptor) | L-Malate + Ubiquinone-8 → Oxaloacetate + Ubiquinol-8 | cytosol | - | mqo | -
Malate dehydrogenase (menaquinone 8 as acceptor) | L-Malate + Menaquinone 8 → Menaquinol 8 + Oxaloacetate | cytosol | - | mqo | -
Fumarate reductase | Fumarate + Menaquinol 8 → Menaquinone 8 + Succinate | cytosol | - | frdC and frdD and frdB and frdA | -
Malate oxidase | L-Malate + O2 → Hydrogen peroxide + Oxaloacetate | cytosol | 1.1.5.4 | - | -

Genes: acnB, acnA, sucB, lpd, sucA, citX, citD, citE, citF, gltA, frdC, frdD, frdB, frdA, fumA, fumB, fumC, icd, mdh, mqo, sucD, sucC

Subsystem: Citric Acid Cycle